SEC23 (SGD:S000006385)
GO-CAM causal activity model. Organism: Saccharomyces cerevisiae S288C.

Annotated activities:
- SEC23 has GTPase activator activity [direct assay: PMID 8451644]
- SEC23 acts in COPII vesicle coat assembly [direct assay: PMID 8451644]
- SEC23 acts in macroautophagy [mutant phenotype: PMID 11694599]
- SEC23 acts in reticulophagy [mutant phenotype: PMID 31273116]
- SEC23 has zinc ion binding [automatically integrated combinatorial: PMID 30358795]
Other statements:
- SEC23 (located in endoplasmic reticulum) [high throughput direct assay: PMID 26928762]
- SEC23 (part of COPII vesicle coat) [direct assay: PMID 8004676]